Reactive Oxygen Species and Antioxidant Defense in Plants under Salinity
Regulation of Reactive Oxygen Species and Antioxidant Defense in Plants under Salinity. Mirza Hasanuzzaman, et al. Int J Mol Sci. 2021 Sep;22(17):9326. PMC8430727, F8

Common proposed ROS signaling pathways during plants’ response to salt stress. Under salt stress, ROS production induces mitogen-activated protein kinase (MAP) cascades which mediate different adaptive responses. MAPs, nitric oxide (NO), Ca2+ and other signaling molecules have been suggested to be connected in activating antioxidant defense, stomatal movement, membrane properties and ionic homeostasis. The salt overly sensitive signaling (SOS) pathway interacting with other pathways functions in maintaining ionic homeostasis. The ROS-induced ABA production and ROS-induced activation of MAPs and Ca2+ signal regulate stomatal opening and closing. ROS signal sensors/receptors can induce activation of biosynthesis/functioning of different hormones and signaling molecules such as salicylic acid (SA), jasmonic acid (JA), gibberellic acid (GA), ethylene (ETH), auxin, brassinosteroid (BR), H2O2 and NO. These hormones/signaling molecules can interact with ROS, single or multiple hormones or signaling molecules; can interact with various signal cascades/pathways; and can regulate stress-responsive gene expression which modulates various metabolic and physiological functions, contributing to plant adaptation to salt stress. Dashed lines indicate the mechanisms which are not yet identified.
